A KEGG ortholog group

Pathways
* Endocrine resistance (map01522)
* MAPK signaling pathway (map04010)
* MAPK signaling pathway - yeast (map04011)
* MAPK signaling pathway - fly (map04013)
* Rap1 signaling pathway (map04015)
* FoxO signaling pathway (map04068)
* Sphingolipid signaling pathway (map04071)
* Oocyte meiosis (map04114)
* Mitophagy - yeast (map04139)
* Efferocytosis (map04148)
* Longevity regulating pathway - worm (map04212)
* Cellular senescence (map04218)
* Adrenergic signaling in cardiomyocytes (map04261)
* Axon regeneration (map04361)
* VEGF signaling pathway (map04370)
* Osteoclast differentiation (map04380)
* IgSF CAM signaling (map04517)
* Cadherin signaling (map04519)
* Signaling pathways regulating pluripotency of stem cells (map04550)
* Platelet activation (map04611)
* Neutrophil extracellular trap formation (map04613)
* Toll-like receptor signaling pathway (map04620)
* NOD-like receptor signaling pathway (map04621)
* RIG-I-like receptor signaling pathway (map04622)
* Toll and Imd signaling pathway (map04624)
* C-type lectin receptor signaling pathway (map04625)
* IL-17 signaling pathway (map04657)
* Th1 and Th2 cell differentiation (map04658)
* Th17 cell differentiation (map04659)
* T cell receptor signaling pathway (map04660)
* Fc epsilon RI signaling pathway (map04664)
* TNF signaling pathway (map04668)
* Leukocyte transendothelial migration (map04670)
* Thermogenesis (map04714)
* Neurotrophin signaling pathway (map04722)
* Retrograde endocannabinoid signaling (map04723)
* Dopaminergic synapse (map04728)
* Inflammatory mediator regulation of TRP channels (map04750)
* GnRH signaling pathway (map04912)
* Progesterone-mediated oocyte maturation (map04914)
* Prolactin signaling pathway (map04917)
* Relaxin signaling pathway (map04926)
* Non-alcoholic fatty liver disease (map04932)
* AGE-RAGE signaling pathway in diabetic complications (map04933)
* Growth hormone synthesis, secretion and action (map04935)
* Alcoholic liver disease (map04936)
* Amyotrophic lateral sclerosis (map05014)
* Prion disease (map05020)
* Pathways of neurodegeneration - multiple diseases (map05022)
* Epithelial cell signaling in Helicobacter pylori infection (map05120)
* Pathogenic Escherichia coli infection (map05130)
* Shigellosis (map05131)
* Salmonella infection (map05132)
* Pertussis (map05133)
* Yersinia infection (map05135)
* Leishmaniasis (map05140)
* Chagas disease (map05142)
* Toxoplasmosis (map05145)
* Tuberculosis (map05152)
* Hepatitis B (map05161)
* Human cytomegalovirus infection (map05163)
* Kaposi sarcoma-associated herpesvirus infection (map05167)
* Epstein-Barr virus infection (map05169)
* Human immunodeficiency virus 1 infection (map05170)
* Coronavirus disease - COVID-19 (map05171)
* Proteoglycans in cancer (map05205)
* Chemical carcinogenesis - reactive oxygen species (map05208)
* PD-L1 expression and PD-1 checkpoint pathway in cancer (map05235)
* Diabetic cardiomyopathy (map05415)
* Lipid and atherosclerosis (map05417)
* Fluid shear stress and atherosclerosis (map05418)

Functional classification
* KEGG Orthology (KO) > Brite Hierarchies > Protein families: metabolism > Protein kinases
* Enzymes > 2. Transferases > 2.7  Transferring phosphorus-containing groups > 2.7.11  Protein-serine/threonine kinases > 2.7.11.24  mitogen-activated protein kinase
* Protein kinases > Serine/threonine kinases: CMGC group > MAPK family [OT]

The ortholog described above: p38 MAP kinase
KEGG ortholog K04441
Symbol: P38
EC: 2.7.11.24

Genes in model organisms
* Homo sapiens (human): MAPK14, MAPK11, MAPK13, MAPK12
* Mus musculus (house mouse): Mapk11, Mapk13, Mapk14, Mapk12
* Drosophila melanogaster (fruit fly): p38c, p38a, p38b
* Caenorhabditis elegans (nematode): pmk-1, pmk-2, pmk-3
* Saccharomyces cerevisiae (budding yeast): HOG1
* Rattus norvegicus (rat): Mapk13, Mapk12, Mapk11, Mapk14
* Danio rerio (zebrafish): mapk13, mapk14b, mapk12a, mapk11, mapk12b, zgc:171775, mapk14a
* Schizosaccharomyces pombe (fission yeast): sty1

Cross-references
* COG: COG0515
* GO: 0004707

References
* O'Rourke SM and Herskowitz I. The Hog1 MAPK prevents cross talk between the HOG and pheromone response MAPK pathways in Saccharomyces cerevisiae. Genes Dev 12:2874-86 (1998) PMID:9744864
* Lechner C et al. ERK6, a mitogen-activated protein kinase involved in C2C12 myoblast differentiation. Proc Natl Acad Sci U S A 93:4355-9 (1996) PMID:8633070
